cyanoginosin LR (part 1 of 2)
Mus musculus, Comparative Toxicogenomics Database, MeSH C057862

Cyanoginosin LR results in increased expression of mRNA:
- Abca8b, Abcb1a, Abcc2, Abcc5, Akr1b1, Anxa2, Anxa4, Anxa5, Anxa7, Apex1, Arhgef2, Asns, Atox1, Bax, Bcl2l11, Blvrb, Calm2, Calm3, Camk1, Capn2, Capns1, Capzb, Cast, Cbr1, Cbr3, Ccnd1, Ccng1, Cd2ap, Cdc42, Cdkn1a, Coro1c, Creb3, Cstb, Ctsl, Ctsz, Cttn, Cybb, Dap3, Ddit3, Ddit4, Ddit4l, Dusp10, Gadd45a, Gck, Gclc, Ggt1, Gipc2, Glrx3, Gna13, Gnb1, Gpx2, Gpx3, Gpx4, Gsn, Gsr, Gss, Gsta2, Gsta4, Gstm1, Gstm2, Gstm3, Gstm4, Gstm5, Gstm6, Hk2, Hspa8, Hspb1, Igfbp1, Jak1, Jun, Jund, Krt18, Krt8, Lgals1, Lgals3, Lgals3bp, Map3k1, Mapk3, Mapk9, Mfge8, Mt1, Mt2, Myc, Naip2, Net1, Nqo1, Nras, Nupr1, Pak1, Pdgfra, Pfn2, Pgd, Plk3, Ralb, Rhob, Rhoc, Rhoq, Rit1, S100a11, Serpinb6a, Slc7a11, Smoc2, Spint2, Tgfb2, Tgm2, Tmsb10, Tmsb4x, Tnfrsf12a, Tpm1, Treh, Txnrd1, Ugdh, Ugp2, Wee1, Ywhag, Ywhah, Ywhaz (PMID 17654400)
- Alox5, Ankrd1, Aox1, Aox3, Apoe, C3, Ccl2, Ccl3, Ccl4, Ccl5, Ccl6, Ccl7, Ccl9, Ccn1, Ccr1, Ccr5, Cd44, Cemip, Clcf1, Clec10a, Cxcl1, Cxcl10, Cxcl12, Cxcl14, Cxcl2, Cxcl5, Cygb, Duox2, Dusp1, Edn1, Ereg, Fmod, Gabarapl1, Gbp5, Hmox1, Hp, Ifi202b, Il10ra, Il11, Il12rb1, Il13ra1, Il16, Il17ra, Il1a, Il1rl2, Il1rn, Il20rb, Il23a, Il2rb, Il33, Il34, Il6, Il6ra, Il7, Il7r, Lif, Mgst2, Mmp10, Mmp11, Mmp12, Mmp13, Mmp14, Mmp16, Mmp19, Mmp24, Mmp25, Mmp28, Ncf2, Ncf4, Ngf, Pf4, Prex1, Ptgs2, Ptprn, Ptx3, Rgs1, Saa3, Scara3, Sema3e, Serpinb2, Spp1, Sqstm1, Srxn1, Tnc, Tnfaip6, Tnr, Ttn (PMID 37342990)
- Cyp1a2, Egr1, Insig1, Prkd3, Trib3, Upp2 (PMID 17383702)
- Fasn, Fgf21, Hmgcr, Ldlr, Slc2a2, Srebf2 (PMID 25497113)
- Casp3, Casp8, Fos (PMID 23891578)
- Atg12, Atg5 (PMID 34175825)
- Cgas, Sting1 (PMID 35032610)
- Cyp2e1, Tnf (PMID 21684301)
- Mapk11, Or5m11b (PMID 25986756)
- Mmp2, Mmp9 (PMID 20934494)

Cyanoginosin LR results in decreased expression of mRNA:
- Actb, Ass1, Bsg, C9, Cat, Cebpd, Cyp26a1, Cyp8b1, Decr2, Fn1, Ftl1, Gadd45g, Gstm1, Gstm6, Idh1, Lpin2, Mt1, Pdia4, Pfn1, Pigr, Suclg2 (PMID 17383702)
- Abcb10, Afm, Alb, Ccnf, G6pc1, Gas1, Gsta3, Gstk1, Hsd3b5, Msrb1, Nox4, Slc10a1, Slc22a7, Slco1a1, Slco1a4, Slco1b2, Sod2, Srebf1, Thrsp, Ttr (PMID 17654400)
- Atg4c, Bnip3, Comp, Foxm1, Hspa1a, Inha, Lhcgr, Nos3, Pappa, Prex2 (PMID 37342990)
- Akt3, Ccnd1, Cdk4, Cdk6, Mdm2, Pik3r3 (PMID 28414124)
- Csf2, Epo, Il3, Tnf (PMID 23454832)
- Akt1, Irs1, Irs2 (PMID 29777831)
- Cyp11a1, Hsd17b1, Star (PMID 37848122)
- Hnf4a (PMID 25497113)
- Mir181a-2 (PMID 25986756)
- Sp1 (PMID 36206955)

Cyanoginosin LR results in increased expression of protein:
- Apoa1, Apoe, CXCL8, Dgat1, Eef1d, Fabp2, Gpam, H2-D1, Hpx, Igkc, Igtp, Iigp1, Il1b, Il6, Plin3, Pmpcb, Rbm39, Sult1b1 (PMID 26984711)
- Bcl2, Ccnd1, Hif1a, Mcm2, Pecam1, Ptgs2, Vegfa (PMID 36115647)
- Cdk4, Mmp14, Myc, Pik3ca, Pik3cb (PMID 36288207)
- Acta2, Cgas, Col1a1, Sting1 (PMID 35032610)
- Casp3, Casp8, Casp9, Trp53 (PMID 23454832)
- Atf4, Atg12, Atg5 (PMID 34175825)
- Becn1, Hspa5, Lamp1 (PMID 33290805)
- Dio2, Mtor, Thra (PMID 25497113)
- Hmgb1, Lcn2, Nos2 (PMID 34416350)
- Cd68, Mrc1 (PMID 33474710)
- Cyp2e1, Tnf (PMID 21684301)
- Esr1, Mki67 (PMID 28189720)
- Mmp2, Mmp9 (PMID 20934494)
- Nlrp3, Pycard (PMID 33078829)
- Bax (PMID 23891578)
- Ins1 (PMID 29777831)
- Mapk11 (PMID 25986756)

Cyanoginosin LR results in decreased expression of protein:
- Acaa1a, Acaca, Acad10, Acad11, Acadl, Acadm, Acadvl, Acox3, Decr2, Fabp1, Fads1, Fads2, Fasn, Gtpbp4, Hadh, Hadhb, Il10, Inmt, Kif5b, Lypla2, Mcat, Mmgt1, Mrps7, Necap1, Pcyt2, Pdzk1, Pepd, Pitrm1, Prune1, Rad21, Alyref, Tnpo1, Txndc12, Uba2, Usp7 (PMID 26984711)
- Akt3, Ccnd1, Cdk4, Cdk6, Mdm2, Pik3r3 (PMID 28414124)
- Csf2, Epo, Il3 (PMID 23454832)
- Akt1, Irs2 (PMID 29777831)
- Kdr, Sp1 (PMID 36206955)
- Lhcgr, Pappa (PMID 37342990)
- Ocln, Tjp1 (PMID 25986756)
- Alb (PMID 17654404)
- Bcl2 (PMID 32142839)
- Cldn5 (PMID 34416350)
- Gpx1 (PMID 30076769)
- Mmp9 (PMID 28189720)
- Sqstm1 (PMID 33290805)

Cyanoginosin LR results in increased phosphorylation of protein:
- Gsk3a, Irs1, Rps6kb1 (PMID 31714646)
- Bcl2, Trp53 (PMID 23891578)
- Camkk2, Ern1 (PMID 33290805)
- Eif2a, Eif2ak3 (PMID 34175825)
- Mapk1, Mapk3 (PMID 20934494)
- Akt1 (PMID 29777831)
- Aldh1l1 (PMID 18000846)
- Camk2a (PMID 34352349)
- Gsk3b (PMID 32073747)
- Mtor (PMID 36288207)
- Rela (PMID 35032610)
- Stat3 (PMID 33474710)

Cyanoginosin LR affects the expression of protein:
- Acat2, Apob, Apoc3, Eif4a3, Kpna4, Lrp1, Mttp (PMID 26984711)
- Ar, Cyp19a1 (PMID 28189720)
- Cyp2e1 (PMID 32061150)

Cyanoginosin LR results in decreased phosphorylation of protein:
- Irs1, Irs2 (PMID 29777831)
- Mapk1, Mapk3 (PMID 36206955)
- Foxo1 (PMID 37342990)
- Mtor (PMID 33290805)

Cyanoginosin LR results in increased activity of protein:
- Rela, Sod1 (PMID 30076769)
- Casp3 (PMID 21684301)
- Cat (PMID 17696131)

Cyanoginosin LR results in increased secretion of protein:
- Alb (PMID 26984711)
- Il1b (PMID 33078829)

Cyanoginosin LR affects the expression of mRNA:
- Ar, Esr1 (PMID 28189720)

Cyanoginosin LR results in increased cleavage of protein:
- Casp3 (PMID 32142839)
- Parp1 (PMID 21684301)

Cyanoginosin LR affects the localization of protein:
- Grik4 (PMID 34352349)

Cyanoginosin LR results in decreased secretion of protein:
- Ins1 (PMID 32142839)

Cyanoginosin LR affects the phosphorylation of protein:
- Mapt (PMID 21934130)

Cyanoginosin LR results in increased expression of protein alternative form:
- Xbp1 (PMID 33290805)

Interactions in context:
- [cyanoginosin LR co-treated with Kainic Acid] results in increased expression of AIF1 protein (PMID 34352349)
- Wortmannin inhibits the reaction [cyanoginosin LR results in increased phosphorylation of AKT1 protein] (PMID 36288207)
- 4-phenylbutyric acid inhibits the reaction [cyanoginosin LR results in increased expression of ATF4 protein] (PMID 34175825)
- 4-phenylbutyric acid inhibits the reaction [cyanoginosin LR results in increased expression of ATG12 mRNA] (PMID 34175825)
- 4-phenylbutyric acid inhibits the reaction [cyanoginosin LR results in increased expression of ATG12 protein] (PMID 34175825)
- 4-phenylbutyric acid inhibits the reaction [cyanoginosin LR results in increased expression of ATG5 mRNA] (PMID 34175825)
- 4-phenylbutyric acid inhibits the reaction [cyanoginosin LR results in increased expression of ATG5 protein] (PMID 34175825)
- [Methionine deficiency co-treated with Choline deficiency co-treated with Dietary Fats co-treated with cyanoginosin LR] results in increased expression of BAX protein (PMID 34416350)
- [Microplastics co-treated with cyanoginosin LR] results in increased expression of BAX protein (PMID 37848122)
- [Methionine deficiency co-treated with Choline deficiency co-treated with Dietary Fats co-treated with cyanoginosin LR] results in decreased expression of BCL2 protein (PMID 34416350)
- NLRP3 protein affects the reaction [[Methionine deficiency co-treated with Choline deficiency co-treated with Dietary Fats co-treated with cyanoginosin LR] results in decreased expression of BCL2 protein] (PMID 34416350)
- 4-methylumbelliferone 8-carbaldehyde inhibits the reaction [cyanoginosin LR results in increased expression of BECN1 protein] (PMID 33290805)
- CAMKK2 protein affects the reaction [cyanoginosin LR results in increased expression of BECN1 protein] (PMID 33290805)
- ERN1 protein affects the reaction [cyanoginosin LR results in increased expression of BECN1 protein] (PMID 33290805)
- STO 609 inhibits the reaction [cyanoginosin LR results in increased expression of BECN1 protein] (PMID 33290805)
- cyanoginosin LR inhibits the reaction [Kainic Acid results in increased phosphorylation of CAMK2A protein] (PMID 34352349)
- CAMKK2 protein affects the reaction [cyanoginosin LR results in decreased expression of SQSTM1 protein] (PMID 33290805)
- CAMKK2 protein affects the reaction [cyanoginosin LR results in decreased phosphorylation of MTOR protein] (PMID 33290805)
- STO 609 inhibits the reaction [cyanoginosin LR results in increased phosphorylation of CAMKK2 protein] (PMID 33290805)
- cyanoginosin LR results in increased expression of and results in increased cleavage of CASP1 protein (PMID 33078829)
- FOXO1 affects the reaction [cyanoginosin LR affects the expression of CASP1 protein] (PMID 33078829)
- N-(1,2,3,5,6,7-hexahydro-S-indacen-4-ylcarbamoyl)-4-(2-hydroxy-2-propanyl)-2-furansulfonamide inhibits the reaction [cyanoginosin LR results in increased expression of and results in increased cleavage of CASP1 protein] (PMID 33078829)
- sulforaphane inhibits the reaction [cyanoginosin LR results in increased activity of CASP3 protein] (PMID 21684301)
- Quercetin inhibits the reaction [cyanoginosin LR results in increased activity of CAT protein] (PMID 17696131)
- Wortmannin inhibits the reaction [cyanoginosin LR results in increased expression of CCND1 protein] (PMID 36288207)
- Wortmannin inhibits the reaction [cyanoginosin LR results in increased expression of CDK4 protein] (PMID 36288207)
- [cyanoginosin LR co-treated with LCN2 protein] results in decreased expression of CLDN5 protein (PMID 34416350)
- [Methionine deficiency co-treated with Choline deficiency co-treated with Dietary Fats] promotes the reaction [cyanoginosin LR results in decreased expression of CLDN5 protein] (PMID 34416350)
- N-(1,2,3,5,6,7-hexahydro-S-indacen-4-ylcarbamoyl)-4-(2-hydroxy-2-propanyl)-2-furansulfonamide inhibits the reaction [[cyanoginosin LR co-treated with LCN2 protein] results in decreased expression of CLDN5 protein] (PMID 34416350)
- NLRP3 protein affects the reaction [[Methionine deficiency co-treated with Choline deficiency co-treated with Dietary Fats] promotes the reaction [cyanoginosin LR results in decreased expression of CLDN5 protein]] (PMID 34416350)
- cyanoginosin LR inhibits the reaction [Lipopolysaccharides results in increased expression of CSF2 mRNA] (PMID 15712326)
- [cyanoginosin LR co-treated with Microplastics] results in decreased expression of CYP11A1 mRNA (PMID 37848122)
- [cyanoginosin LR co-treated with Microplastics] results in decreased expression of CYP17A1 mRNA (PMID 37848122)
- allyl sulfide inhibits the reaction [cyanoginosin LR results in increased expression of CYP2E1 mRNA] (PMID 21684301)
- Chlormethiazole inhibits the reaction [cyanoginosin LR results in increased expression of CYP2E1 mRNA] (PMID 21684301)
- sulforaphane inhibits the reaction [cyanoginosin LR results in increased expression of CYP2E1 mRNA] (PMID 21684301)
- sulforaphane inhibits the reaction [cyanoginosin LR results in increased expression of CYP2E1 protein] (PMID 21684301)
- Thioctic Acid affects the reaction [cyanoginosin LR affects the expression of CYP2E1 protein] (PMID 32061150)
- 4-phenylbutyric acid inhibits the reaction [cyanoginosin LR results in increased phosphorylation of EIF2A protein] (PMID 34175825)
- 4-phenylbutyric acid inhibits the reaction [cyanoginosin LR results in increased phosphorylation of EIF2AK3 protein] (PMID 34175825)
- [cyanoginosin LR co-treated with Kainic Acid] results in increased phosphorylation of EIF2AK3 protein (PMID 34352349)
- 4-methylumbelliferone 8-carbaldehyde inhibits the reaction [cyanoginosin LR results in increased phosphorylation of ERN1 protein] (PMID 33290805)
- ERN1 protein affects the reaction [cyanoginosin LR results in increased expression of XBP1 protein alternative form] (PMID 33290805)
- cyanoginosin LR results in increased phosphorylation of and results in decreased localization of and results in decreased activity of FOXO1 protein (PMID 33078829)
- FOXO1 affects the reaction [cyanoginosin LR results in increased expression of NLRP3 protein] (PMID 33078829)
- perifosine inhibits the reaction [cyanoginosin LR results in increased phosphorylation of FOXO1 protein] (PMID 33078829)
- PPP2CA protein affects the reaction [cyanoginosin LR results in increased phosphorylation of FOXO1 protein] (PMID 33078829)
- cyanoginosin LR results in increased expression of and results in increased phosphorylation of GRIA1 protein (PMID 34352349)
- Kainic Acid inhibits the reaction [cyanoginosin LR results in increased expression of and results in increased phosphorylation of GRIA1 protein] (PMID 34352349)
- Kainic Acid promotes the reaction [cyanoginosin LR affects the localization of GRIK4 protein] (PMID 34352349)
- cyanoginosin LR results in increased phosphorylation of and results in decreased activity of GSK3A protein (PMID 28984034)
- cyanoginosin LR results in increased expression of and results in increased phosphorylation of GSK3B protein (PMID 36115647)
- cyanoginosin LR results in increased phosphorylation of and results in decreased activity of GSK3B protein (PMID 28984034)
- cyanoginosin LR results in increased expression of and results in increased phosphorylation of and results in decreased activity of GYS1 protein (PMID 28984034)
- Sirolimus inhibits the reaction [cyanoginosin LR results in increased expression of HIF1A protein] (PMID 36115647)
- [Methionine deficiency co-treated with Choline deficiency co-treated with Dietary Fats] promotes the reaction [cyanoginosin LR results in increased expression of HMGB1 protein] (PMID 34416350)
- NLRP3 protein affects the reaction [[Methionine deficiency co-treated with Choline deficiency co-treated with Dietary Fats] promotes the reaction [cyanoginosin LR results in increased expression of HMGB1 protein]] (PMID 34416350)
- [cyanoginosin LR co-treated with Microplastics] results in decreased expression of HSD17B1 mRNA (PMID 37848122)
- [cyanoginosin LR co-treated with Microplastics] results in decreased expression of HSD3B1 mRNA (PMID 37848122)
- cyanoginosin LR inhibits the reaction [Lipopolysaccharides results in increased expression of IFNG mRNA] (PMID 15712326)
- cyanoginosin LR inhibits the reaction [Lipopolysaccharides results in increased expression of IL1B mRNA] (PMID 15712326)
- LCN2 protein promotes the reaction [cyanoginosin LR results in increased secretion of IL1B protein] (PMID 34416350)
- [Methionine deficiency co-treated with Choline deficiency co-treated with Dietary Fats co-treated with cyanoginosin LR] results in increased expression of IL1B protein (PMID 34416350)
- N-(1,2,3,5,6,7-hexahydro-S-indacen-4-ylcarbamoyl)-4-(2-hydroxy-2-propanyl)-2-furansulfonamide inhibits the reaction [cyanoginosin LR results in increased secretion of IL1B protein] (PMID 33078829, 34416350)
- N-(1,2,3,5,6,7-hexahydro-S-indacen-4-ylcarbamoyl)-4-(2-hydroxy-2-propanyl)-2-furansulfonamide inhibits the reaction [LCN2 protein promotes the reaction [cyanoginosin LR results in increased secretion of IL1B protein]] (PMID 34416350)
- NLRP3 protein affects the reaction [[Methionine deficiency co-treated with Choline deficiency co-treated with Dietary Fats co-treated with cyanoginosin LR] results in increased expression of IL1B protein] (PMID 34416350)
- cyanoginosin LR promotes the reaction [TNF protein results in increased expression of and results in increased secretion of IL6 protein] (PMID 23970801)
- cyanoginosin LR results in increased expression of and results in increased secretion of IL6 protein (PMID 23970801)
- cyanoginosin LR results in decreased expression of and results in increased phosphorylation of IRS1 protein (PMID 28984034)
- cyanoginosin LR results in increased expression of and results in increased phosphorylation of JAK2 protein (PMID 36115647)
- 4-methylumbelliferone 8-carbaldehyde inhibits the reaction [cyanoginosin LR results in increased expression of LAMP1 protein] (PMID 33290805)
- STO 609 inhibits the reaction [cyanoginosin LR results in increased expression of LAMP1 protein] (PMID 33290805)
- [cyanoginosin LR co-treated with LCN2 protein] results in decreased expression of TJP1 protein (PMID 34416350)
- [cyanoginosin LR co-treated with LCN2 protein] results in increased secretion of S100B protein (PMID 34416350)
- FPS-ZM1 inhibits the reaction [[cyanoginosin LR co-treated with LCN2 protein] results in increased secretion of S100B protein] (PMID 34416350)
- [Methionine deficiency co-treated with Choline deficiency co-treated with Dietary Fats] promotes the reaction [cyanoginosin LR results in increased expression of LCN2 protein] (PMID 34416350)
- N-(1,2,3,5,6,7-hexahydro-S-indacen-4-ylcarbamoyl)-4-(2-hydroxy-2-propanyl)-2-furansulfonamide inhibits the reaction [[cyanoginosin LR co-treated with LCN2 protein] results in decreased expression of TJP1 protein] (PMID 34416350)
- NLRP3 protein affects the reaction [[Methionine deficiency co-treated with Choline deficiency co-treated with Dietary Fats] promotes the reaction [cyanoginosin LR results in increased expression of LCN2 protein]] (PMID 34416350)
- cyanoginosin LR promotes the reaction [Kainic Acid results in increased phosphorylation of MAPK1 protein] (PMID 34352349)
- cyanoginosin LR promotes the reaction [Kainic Acid results in increased phosphorylation of MAPK3 protein] (PMID 34352349)
- cyanoginosin LR results in increased expression of and results in increased phosphorylation of MCM2 protein (PMID 36115647)
- Wortmannin inhibits the reaction [cyanoginosin LR results in increased expression of MMP14 protein] (PMID 36288207)
- [Methionine deficiency co-treated with Choline deficiency co-treated with Dietary Fats] promotes the reaction [cyanoginosin LR results in increased expression of MMP9 protein] (PMID 34416350)
- NLRP3 protein affects the reaction [[Methionine deficiency co-treated with Choline deficiency co-treated with Dietary Fats] promotes the reaction [cyanoginosin LR results in increased expression of MMP9 protein]] (PMID 34416350)
- cyanoginosin LR results in increased expression of and results in increased phosphorylation of MTOR protein (PMID 36115647)
- Sirolimus inhibits the reaction [cyanoginosin LR results in increased expression of MTOR protein] (PMID 36115647)
- STO 609 inhibits the reaction [cyanoginosin LR results in decreased phosphorylation of MTOR protein] (PMID 33290805)
- Wortmannin inhibits the reaction [cyanoginosin LR results in increased phosphorylation of MTOR protein] (PMID 36288207)
- Wortmannin inhibits the reaction [cyanoginosin LR results in increased expression of MYC protein] (PMID 36288207)
- [Thioctic Acid co-treated with cyanoginosin LR] results in increased expression of NFE2L2 protein (PMID 32061150)
- NLRP3 protein affects the reaction [cyanoginosin LR results in increased expression of NOS2 protein] (PMID 34416350)
- NLRP3 protein affects the reaction [[Methionine deficiency co-treated with Choline deficiency co-treated with Dietary Fats co-treated with cyanoginosin LR] results in increased expression of NOS2 protein] (PMID 34416350)
- NLRP3 protein affects the reaction [[Methionine deficiency co-treated with Choline deficiency co-treated with Dietary Fats co-treated with cyanoginosin LR] results in increased expression of PTGS2 protein] (PMID 34416350)
- NLRP3 protein affects the reaction [[Methionine deficiency co-treated with Choline deficiency co-treated with Dietary Fats co-treated with cyanoginosin LR] results in increased expression of S100B protein] (PMID 34416350)
- NLRP3 protein affects the reaction [[Methionine deficiency co-treated with Choline deficiency co-treated with Dietary Fats] promotes the reaction [cyanoginosin LR results in decreased expression of TJP1 protein]] (PMID 34416350)
- NLRP3 protein affects the reaction [[Methionine deficiency co-treated with Choline deficiency co-treated with Dietary Fats] promotes the reaction [cyanoginosin LR results in increased expression of TNF protein]] (PMID 34416350)
- cyanoginosin LR inhibits the reaction [Lipopolysaccharides results in increased expression of NOS2 mRNA] (PMID 15712326)
- [Methionine deficiency co-treated with Choline deficiency co-treated with Dietary Fats co-treated with cyanoginosin LR] results in increased expression of NOS2 protein (PMID 34416350)
- sulforaphane inhibits the reaction [cyanoginosin LR results in increased cleavage of PARP1 protein] (PMID 21684301)
- Wortmannin inhibits the reaction [cyanoginosin LR results in increased expression of PIK3CA protein] (PMID 36288207)
- Wortmannin inhibits the reaction [cyanoginosin LR results in increased expression of PIK3CB protein] (PMID 36288207)
- [cyanoginosin LR co-treated with Kainic Acid] results in increased phosphorylation of PRKCD protein (PMID 34352349)
- [Methionine deficiency co-treated with Choline deficiency co-treated with Dietary Fats co-treated with cyanoginosin LR] results in increased expression of PTGS2 protein (PMID 34416350)
- Sirolimus inhibits the reaction [cyanoginosin LR results in increased expression of PTGS2 protein] (PMID 36115647)
- Ethidium inhibits the reaction [cyanoginosin LR results in increased phosphorylation of RELA protein] (PMID 35032610)
- [Methionine deficiency co-treated with Choline deficiency co-treated with Dietary Fats co-treated with cyanoginosin LR] results in increased expression of S100B protein (PMID 34416350)
- SLCO1B2 protein affects the susceptibility to cyanoginosin LR (PMID 18296417)
- SLCO1B2 results in increased susceptibility to cyanoginosin LR (PMID 19027771)
- 4-methylumbelliferone 8-carbaldehyde inhibits the reaction [cyanoginosin LR results in decreased expression of SQSTM1 protein] (PMID 33290805)
- STO 609 inhibits the reaction [cyanoginosin LR results in decreased expression of SQSTM1 protein] (PMID 33290805)
- [cyanoginosin LR co-treated with Microplastics] results in decreased expression of STAR mRNA (PMID 37848122)
- cyanoginosin LR results in increased expression of and results in increased phosphorylation of STAT3 protein (PMID 36115647)
- Ethidium inhibits the reaction [cyanoginosin LR results in increased expression of STING1 protein] (PMID 35032610)
- [cyanoginosin LR co-treated with N-(1,2,3,5,6,7-hexahydro-S-indacen-4-ylcarbamoyl)-4-(2-hydroxy-2-propanyl)-2-furansulfonamide] results in increased expression of TJP1 protein (PMID 34416350)
- [Methionine deficiency co-treated with Choline deficiency co-treated with Dietary Fats] promotes the reaction [cyanoginosin LR results in decreased expression of TJP1 protein] (PMID 34416350)
- cyanoginosin LR inhibits the reaction [Lipopolysaccharides results in increased expression of TNF mRNA] (PMID 15712326)
- Ethidium inhibits the reaction [cyanoginosin LR results in increased expression of TNF mRNA] (PMID 35032610)
- [Methionine deficiency co-treated with Choline deficiency co-treated with Dietary Fats] promotes the reaction [cyanoginosin LR results in increased expression of TNF protein] (PMID 34416350)
